Type: peptide

Targets:
RXFP1 [RXFP1] (agonist, full agonist; pKi 7.5-8.0; human; PMID 12506116, 15649866)
RXFP2 [RXFP2] (agonist, full agonist; pKi 7.0; human; PMID 16411781)
RXFP3 [RXFP3] (agonist, full agonist; pKi 7.8-8.9; human; PMID 22257012, 18434306, 17351017)
RXFP3 [RXFP3] (agonist, full agonist; pEC50 8.3-9.9; human; PMID 20159943, 22257012, 24641548, 18434306, 17351017)
RXFP3 [RXFP3] (agonist, full agonist; pIC50 9.4-9.6; human; PMID 15367576, 14522968)
RXFP4 [RXFP4] (agonist, full agonist; pKi 8.8-8.8; human; PMID 17606621, 18582868)
RXFP4 [RXFP4] (agonist, full agonist; pIC50 8.8-9.0; human; PMID 17606621, 31780677, 27888281)
RXFP4 [RXFP4] (agonist, full agonist; pEC50 8.7-9.7; human; PMID 18582868, 27888281)
RXFP4 [RXFP4] (agonist, full agonist; pKi 9.0; human; PMID 14522967, 31780677)

Ligand: relaxin-3